Organism: Bacillus cereus ATCC 14579
Source: RegPrecise 3
Regulator type: RNA regulatory element
Size: 1 genes in 1 operons
Method: comparative genomics reconstruction; positions are relative to the first gene's start codon

Regulated operons:
- metS. Element: CGTAAAAGCGTTGAA... at -322 (score 111.6). Genes: metS (BC5031): Methionyl-tRNA synthetase (EC 6.1.1.10).

Regulon: T-box(Met) regulon
Biological process: Amino acid metabolism
Effector: Met-tRNA
Regulator family: RF00230
Regulog: T-box(Met) - Bacillales
